Organism: Shewanella sp. (strain ANA-3)

Sub-pathway: CoA from (R)-pantothenate
Step 1 of 5: Pantothenate kinase, gene coaA (Shewana3_0184), UniProt A0KRK9, EC 2.7.1.33
  (R)-pantothenate + ATP = (R)-4'-phosphopantothenate + ADP + H(+) [RHEA:16373]
  Location: Cytoplasm
  Evidence for the pathway: by sequence model
Step 4 of 5: Phosphopantetheine adenylyltransferase, gene coaD (Shewana3_4091), UniProt A0L2N9, EC 2.7.7.3
  (R)-4'-phosphopantetheine + ATP + H(+) = 3'-dephospho-CoA + diphosphate [RHEA:19801]
  Cofactors: Mg(2+)
  Location: Cytoplasm
  Evidence for the pathway: by sequence model

Pathway: coenzyme A biosynthesis (cofactor biosynthesis) in Shewanella sp. (strain ANA-3).
